Apoa4
Organism: Mus musculus
Protein name: Apolipoprotein A-IV

Receptors in cell-cell communication lists:
1. Ldlr (Low-density lipoprotein receptor): listed by LIANA mouse consensus, OmniPath ligrecextra; PMID 32196115
2. A0A0R4J0I9: listed by OmniPath ligrecextra; PMID 32196115
3. Lrp1 (Prolow-density lipoprotein receptor-related protein 1): listed by LIANA mouse consensus
4. Lrp2 (Low-density lipoprotein receptor-related protein 2): listed by LIANA mouse consensus